Enzyme: dolichylphosphate-mannose phosphodiesterase
EC 3.1.4.49
Class: Hydrolases > Acting on ester bonds > Phosphoric-diester hydrolases
Systematic name: dolichyl-beta-D-mannosyl-phosphate dolichylphosphohydrolase
Also called: mannosylphosphodolichol phosphodiesterase

Reaction
  dolichyl beta-D-mannosyl phosphate + H2O = dolichyl phosphate + D-mannose

Reactions in KEGG
  Dolichyl phosphate D-mannose + H2O <=> Dolichyl phosphate + D-Mannose (R01328)

Substrates
  dolichyl beta-D-mannosyl phosphate; H2O

Products
  dolichyl phosphate; D-mannose

History
  EC 3.1.4.49 created 1990

References
  Tomita Y and Motokawa Y. Characterization and partial purification of a novel mannosylphosphodolichol phosphodiesterase from chicken liver microsomes. Eur J Biochem 170:363-8 (1987) PMID:2826159
